Regulon: HexR regulon
Species: Vibrio harveyi ATCC BAA-1116
Database: RegPrecise 3
Biological process: Central carbohydrate metabolism
Effector: 2-keto-3-deoxy-6-phosphogluconate
Regulator family: RpiR
Regulator locus tag: VIBHAR_02633
Regulog: HexR - Vibrionales
Regulator type: Transcription factor
Regulation mode: repressor (activator)
Size: 22 genes in 16 operons
Method: comparative genomics reconstruction; positions are relative to the first gene's start codon

Regulated operons:
Operon gpmM
  Site: TGTAGTAAAATTACG at -91 (score 5.2)
  gpmM (VIBHAR_00121): 2,3-bisphosphoglycerate-independent phosphoglycerate mutase (EC 5.4.2.1)
Operon ppc
  Sites: TGTAATTAATTTTCA at -142 (score 4.9); TGTAGTTTTTTTACG at 5 (score 4.8)
  ppc (VIBHAR_00045): Phosphoenolpyruvate carboxylase (EC 4.1.1.31)
Operon pepD
  Sites: AGAAATTTAATTACA at -330 (score 4.6); TGTAATTAAATTACA at -256 (score 5.7)
  pepD (VIBHAR_01157): Aminoacyl-histidine dipeptidase (Peptidase D) (EC 3.4.13.3)
Operon aceB-aceA
  Site: TGTAATTTAATTACG at -305 (score 5.5)
  aceB (VIBHAR_01041): Malate synthase (EC 2.3.3.9)
  aceA (VIBHAR_01042): Isocitrate lyase (EC 4.1.3.1)
Operon ygaW
  Sites: AGTAAATAAATTACG at -244 (score 4.5); GGTTATTAATTTACA at -150 (score 4.3)
  ygaW (VIBHAR_01621): Putative inner membrane protein
Operon gltB-gltD
  Site: TGTAAATAAATTACA at -509 (score 5.3)
  gltB (VIBHAR_00928): Glutamate synthase [NADPH] large chain (EC 1.4.1.13)
  gltD (VIBHAR_00927): Glutamate synthase [NADPH] small chain (EC 1.4.1.13)
Operon gapA
  Site: TGTAATTTTACTACC at -55 (score 5.1)
  gapA (VIBHAR_03049): NAD-dependent glyceraldehyde-3-phosphate dehydrogenase (EC 1.2.1.12)
Operon glgC-glgA
  Site: TGTAATTTAGTTCCA at -251 (score 4.5)
  glgC (VIBHAR_01575): Glucose-1-phosphate adenylyltransferase (EC 2.7.7.27)
  glgA (VIBHAR_01576): Glycogen synthase, ADP-glucose transglucosylase (EC 2.4.1.21)
Operon mtlA-mtlD-mtlR
  Site: TGTTATTAAGTTACA at -212 (score 4.5)
  mtlA (VIBHAR_00834): PTS system, mannitol-specific IIC component (EC 2.7.1.69) / PTS system, mannitol-specific IIB component (EC 2.7.1.69) / PTS system, mannitol-specific IIA component (EC 2.7.1.69)
  mtlD (VIBHAR_00833): Mannitol-1-phosphate 5-dehydrogenase (EC 1.1.1.17)
  mtlR (VIBHAR_00832): Mannitol operon repressor
Operon pntA-pntB
  Sites: CGTAGTTATTTTTCA at -290 (score 4.4); AGTATTTTTATTACA at -225 (score 4.5)
  pntA (VIBHAR_05733): NAD(P) transhydrogenase alpha subunit (EC 1.6.1.2)
  pntB (VIBHAR_05734): NAD(P) transhydrogenase subunit beta (EC 1.6.1.2)
Operon pgi
  Site: TGAAAAAAAATTACA at -138 (score 4.7)
  pgi (VIBHAR_00012): Glucose-6-phosphate isomerase (EC 5.3.1.9)
Operon pflA
  Site: TGTAATAAAATAACA at -138 (score 4.9)
  pflA (VIBHAR_01544): Pyruvate formate-lyase activating enzyme (EC 1.97.1.4)
Operon glgX
  Site: AGTAATTTAATTACA at -35 (score 5.1)
  glgX (VIBHAR_04820): Glycogen debranching enzyme (EC 3.2.1.-)
Operon grcA
  Site: TGTAGTAAATTTACA at -249 (score 5)
  grcA (VIBHAR_00943): Autonomous glycyl radical cofactor
Operon ptsG
  Sites: TGTAATTTTGTTACT at -322 (score 4.5); TGAAACTAAATTTCG at -171 (score 4.1)
  ptsG (VIBHAR_02900): PTS system, glucose-specific IIB component (EC 2.7.1.69) / PTS system, glucose-specific IIC component (EC 2.7.1.69)
Operon tpiA
  Site: CGTAGATTTTTTACA at -73 (score 4.4)
  tpiA (VIBHAR_00709): Triosephosphate isomerase (EC 5.3.1.1)
